# Melanocortin receptors
Organism: Homo sapiens
Source: scConnect, family

Members (5):
1. MC1R, MC2R, MC3R, MC4R, MC5R